An enzyme

Reaction:
* cyclohexanone + acceptor = cyclohex-2-enone + reduced acceptor

Reactions in KEGG:
* Cyclohexanone + Acceptor <=> Cyclohex-2-enone + Reduced acceptor (R02234)

Substrates:
* cyclohexanone; acceptor

Products:
* cyclohex-2-enone; reduced acceptor

Name of this enzyme: cyclohexanone dehydrogenase
EC 1.3.99.14
Class: Oxidoreductases > Acting on the CH-CH group of donors > With unknown physiological acceptors
Systematic name: cyclohexanone:acceptor 2-oxidoreductase
Also called: cyclohexanone:(acceptor) 2-oxidoreductase

Comment:
* 2,6-Dichloroindophenol can act as acceptor. The corresponding ketones of cyclopentane and cycloheptane cannot act as donors.

History:
* EC 1.3.99.14 created 1992

References:
* Dangel W et al. Enzyme reactions involved in anaerobic cyclohexanol metabolism by a denitrifying  Pseudomonas species. Arch Microbiol 152:271-9 (1989) PMID:2505723
